tRNA-dihydrouridine(16/17) synthase [NAD(P)(+)]
Rhea reaction RHEA:53376

Enzyme classification: EC 1.3.1.88, tRNA-dihydrouridine(16/17) synthase [NAD(P)(+)]
Equation: 5,6-dihydrouridine(16) in tRNA + NADP(+) = uridine(16) in tRNA + NADPH + H(+)
Left side:
- 5,6-dihydrouridine(16) in tRNA: GENERIC:13543; reactive part 5,6-dihydrouridine 5'-phosphate residue (CHEBI:74443, position 16)
- NADP(+) [NADP(3−)]: CHEBI:58349; formula C21H25N7O17P3, charge -3; SMILES NC(=O)c1ccc[n+]([C@@H]2O[C@H](COP(=O)([O-])OP(=O)([O-])OC[C@H]3O[C@@H](n4cnc5c(N)ncnc54)[C@H](OP(=O)([O-])[O-])[C@@H]3O)[C@@H](O)[C@H]2O)c1
Right side:
- uridine(16) in tRNA: GENERIC:13544; reactive part UMP residue (CHEBI:65315, position 16)
- NADPH [NADPH(4−)]: CHEBI:57783; formula C21H26N7O17P3, charge -4; SMILES NC(=O)C1=CN([C@@H]2O[C@H](COP(=O)([O-])OP(=O)([O-])OC[C@H]3O[C@@H](n4cnc5c(N)ncnc54)[C@H](OP(=O)([O-])[O-])[C@@H]3O)[C@@H](O)[C@H]2O)C=CC1
- H(+) [hydron]: CHEBI:15378; formula H, charge 1; SMILES [H+]
Reaction SMILES (left to right): *O[C@H]1[C@@H](O)[C@H](N2CCC(=O)NC2=O)O[C@@H]1COP(*)(=O)[O-].NC(=O)C1=CC=C[N+]([C@@H]2O[C@H](COP(=O)([O-])OP(=O)([O-])OC[C@H]3O[C@@H](N4C=NC5=C4N=CN=C5N)[C@H](OP(=O)([O-])[O-])[C@@H]3O)[C@@H](O)[C@H]2O)=C1>>*O[C@H]1[C@@H](O)[C@H](N2C=CC(=O)NC2=O)O[C@@H]1COP(*)(=O)[O-].NC(=O)C1=CN([C@@H]2O[C@H](COP(=O)([O-])OP(=O)([O-])OC[C@H]3O[C@@H](N4C=NC5=C4N=CN=C5N)[C@H](OP(=O)([O-])[O-])[C@@H]3O)[C@@H](O)[C@H]2O)C=CC1.[H+]
Status: approved, chemically balanced.
Gene Ontology function: GO:0102262 tRNA-dihydrouridine16 synthase activity
Cross-references: MetaCyc RXN-12454
Specific form of: a 5,6-dihydrouridine in tRNA + NADP(+) = a uridine in tRNA + NADPH + H(+) (RHEA:23624)

Enzymes curated in Swiss-Prot (28 proteins, 28 organisms):
- Escherichia coli (strain K12): dusC, tRNA-dihydrouridine(16) synthase (P33371; experimental; PMID:25902496)
- Homo sapiens (Human): DUS1L, tRNA-dihydrouridine(16/17) synthase [NAD(P)(+)]-like (Q6P1R4; physiological direction right-to-left; experimental; PMID:39354220, PMID:34798057)
- Saccharomyces cerevisiae (strain ATCC 204508 / S288c) (Baker's yeast): DUS1, tRNA-dihydrouridine(16/17) synthase [NAD(P)(+)] (P53759; physiological direction right-to-left; experimental; PMID:12003496)
- Aquipseudomonas alcaligenes (Pseudomonas alcaligenes): dusC, tRNA-dihydrouridine(16) synthase (Q9AMN9; by sequence model)
- Azotobacter vinelandii: dusC, tRNA-dihydrouridine(16) synthase (P96192; by sequence model)
- Cupriavidus necator (strain ATCC 17699 / DSM 428 / KCTC 22496 / NCIMB 10442 / H16 / Stanier 337) (Ralstonia eutropha): dusC, tRNA-dihydrouridine(16) synthase (O68273; by sequence model)
- Escherichia coli O157:H7: dusC, tRNA-dihydrouridine(16) synthase (Q8XEC6; by sequence model)
- Escherichia coli O6:H1 (strain CFT073 / ATCC 700928 / UPEC): dusC, tRNA-dihydrouridine(16) synthase (Q8FFV5; by sequence model)
- Haemophilus ducreyi (strain 35000HP / ATCC 700724): dusC, tRNA-dihydrouridine(16) synthase (Q7VKU5; by sequence model)
- Haemophilus influenzae (strain ATCC 51907 / DSM 11121 / KW20 / Rd): dusC, tRNA-dihydrouridine(16) synthase (P44606; by sequence model)
- Mus musculus (Mouse): Dus1l, tRNA-dihydrouridine(16/17) synthase [NAD(P)(+)]-like (Q8C2P3; physiological direction right-to-left; by similarity)
- Neisseria meningitidis serogroup A / serotype 4A (strain DSM 15465 / Z2491): dusC, tRNA-dihydrouridine(16) synthase (Q9JUP6; by sequence model)
- Neisseria meningitidis serogroup B (strain ATCC BAA-335 / MC58): dusC, tRNA-dihydrouridine(16) synthase (Q9JZL5; by sequence model)
- Pasteurella multocida (strain Pm70): dusC, tRNA-dihydrouridine(16) synthase (Q9CJW1; by sequence model)
- Pseudomonas aeruginosa (strain ATCC 15692 / DSM 22644 / CIP 104116 / JCM 14847 / LMG 12228 / 1C / PRS 101 / PAO1): dusC, tRNA-dihydrouridine(16) synthase (Q9HZ95; by sequence model)
- Pseudomonas putida (strain ATCC 47054 / DSM 6125 / CFBP 8728 / NCIMB 11950 / KT2440): dusC, tRNA-dihydrouridine(16) synthase (Q88LF2; by sequence model)
- Pseudomonas syringae pv. tomato (strain ATCC BAA-871 / DC3000): dusC, tRNA-dihydrouridine(16) synthase (Q884C6; by sequence model)
- Ralstonia nicotianae (strain ATCC BAA-1114 / GMI1000) (Ralstonia solanacearum): dusC, tRNA-dihydrouridine(16) synthase (Q8XYX1; by sequence model)
- Rattus norvegicus (Rat): Dus1l, tRNA-dihydrouridine(16/17) synthase [NAD(P)(+)]-like (Q8K582; physiological direction right-to-left; by similarity)
- Salmonella typhi: dusC, tRNA-dihydrouridine(16) synthase (Q8Z5B2; by sequence model)
- Salmonella typhimurium (strain LT2 / SGSC1412 / ATCC 700720): dusC, tRNA-dihydrouridine(16) synthase (Q8ZNM4; by sequence model)
- Schizosaccharomyces pombe (strain 972 / ATCC 24843) (Fission yeast): dus1, tRNA-dihydrouridine(16/17) synthase [NAD(P)(+)] (Q9HGN6; physiological direction right-to-left; curator inference; PMID:34798057)
- Shewanella oneidensis (strain ATCC 700550 / JCM 31522 / CIP 106686 / LMG 19005 / NCIMB 14063 / MR-1): dusC, tRNA-dihydrouridine(16) synthase (Q8EFG7; by sequence model)
- Shigella flexneri: dusC, tRNA-dihydrouridine(16) synthase (Q7UC91; by sequence model)
- Vibrio cholerae serotype O1 (strain ATCC 39315 / El Tor Inaba N16961): dusC, tRNA-dihydrouridine(16) synthase (Q9KT00; by sequence model)
- Vibrio parahaemolyticus serotype O3:K6 (strain RIMD 2210633): dusC, tRNA-dihydrouridine(16) synthase (Q87N01; by sequence model)
- Vibrio vulnificus (strain CMCP6): dusC, tRNA-dihydrouridine(16) synthase (Q8DAH1; by sequence model)
- Yersinia pestis: dusC, tRNA-dihydrouridine(16) synthase (Q8ZGV2; by sequence model)

Literature: PMID:12003496, PMID:14970222, PMID:25902496
